EC 3.5.1.108: UDP-3-O-acyl-N-acetylglucosamine deacetylase (BRENDA) (part 7 of 8)
Reaction: UDP-3-O-[(3R)-3-hydroxymyristoyl]-N-acetyl-alpha-D-glucosamine + H2O = UDP-3-O-[(3R)-3-hydroxymyristoyl]-alpha-D-glucosamine + acetate

Kalinin, D.V.; Holl, R. Insights into the zinc-dependent deacetylase LpxC biochemical properties and inhibitor design (2016), Curr. Top. Med. Chem., 16, 2379-2430 .
Organisms: Aquifex aeolicus, Escherichia coli, Pseudomonas aeruginosa, Pseudomonas aeruginosa ATCC 15692
IC50: 0.000006 mM for N-[(2S,3R)-3-amino-1-(hydroxyamino)-1-oxobutan-2-yl]-4-[4-(phenylethynyl)phenyl]piperazine-1-carboxamide (pH not specified in the publication, 30°C) [Escherichia coli]; 0.0000061 mM for N-hydroxy-4-[[4-([4-[(4-methylpiperazin-1-yl)methyl]phenyl]ethynyl)phenoxy]methyl]oxane-4-carboxamide (pH not specified in the publication, 30°C) [Pseudomonas aeruginosa]; 0.0000064 mM for (2R)-N-hydroxy-2-(methanesulfonyl)-4-(6-methoxy-2'-oxo[3,4'-bipyridin]-1'(2'H)-yl)-2-methylbutanamide (pH not specified in the publication, 30°C) [Pseudomonas aeruginosa]; 0.0000067 mM for (2R)-N-hydroxy-2-(methanesulfonyl)-2-methyl-4-(3-methyl-2-oxo-4-phenylpyridin-1(2H)-yl)butanamide (pH not specified in the publication, 30°C) [Pseudomonas aeruginosa]; 0.00000675 mM for (2R)-4-[5-(3-fluorophenyl)-1,2-oxazol-3-yl]-N-hydroxy-2-(methanesulfonyl)-2-methylbutanamide (pH not specified in the publication, 30°C) [Pseudomonas aeruginosa]; 0.00000678 mM for (2R)-N-hydroxy-2-(methanesulfonyl)-2-methyl-4-[3'-(propan-2-yl)[1,1'-biphenyl]-4-yl]butanamide (pH not specified in the publication, 30°C) [Pseudomonas aeruginosa]; 0.00000681 mM for (2R)-4-[3-(2,3-difluorophenyl)-1,2-oxazol-5-yl]-N-hydroxy-2-(methanesulfonyl)-2-methylbutanamide (pH not specified in the publication, 30°C) [Pseudomonas aeruginosa]; 0.000007 mM for 4-([1,1'-biphenyl]-4-yl)-N-[(2S)-3-hydroxy-1-(hydroxyamino)-3-methyl-1-oxobutan-2-yl]piperazine-1-carboxamide (pH not specified in the publication, 30°C) [Escherichia coli]; 0.000007 mM for 4-[4-[(4-fluorophenyl)ethynyl]phenyl]-N-[(2S,3R)-3-hydroxy-1-(hydroxyamino)-1-oxobutan-2-yl]piperazine-1-carboxamide (pH not specified in the publication, 30°C) [Escherichia coli]; 0.00000704 mM for (2R)-N-hydroxy-2-(methanesulfonyl)-4-(2'-methoxy[1,1'-biphenyl]-4-yl)-2-methylbutanamide (pH not specified in the publication, 30°C) [Pseudomonas aeruginosa]; 0.0000071 mM for N-[1-(hydroxyamino)-3-methyl-1-oxobutan-2-yl]-4-(phenylethynyl)benzamide (pH not specified in the publication, 30°C) [Pseudomonas aeruginosa]; 0.0000073 mM for N-[(2R)-1-(hydroxyamino)-3-(methanesulfonyl)-1-oxopropan-2-yl]-4-(phenylethynyl)benzamide (pH not specified in the publication, 30°C) [Pseudomonas aeruginosa]; 0.0000074 mM for 4-([[4-(4-chlorophenoxy)phenyl]sulfanyl]methyl)-N-hydroxyoxane-4-carboxamide (pH not specified in the publication, 30°C) [Pseudomonas aeruginosa]; 0.0000074 mM for N-[(1S)-2-(hydroxyamino)-2-oxo-1-phenylethyl]-4-(phenylethynyl)benzamide (pH not specified in the publication, 30°C) [Pseudomonas aeruginosa]; 0.0000075 mM for N-hydroxy-4-([4-[(4-[[4-(propan-2-yl)piperazin-1-yl]methyl]phenyl)ethynyl]phenoxy]methyl)oxane-4-carboxamide (pH not specified in the publication, 30°C) [Pseudomonas aeruginosa]; 0.000008 mM for (2S,3S)-2-[([1,1'-biphenyl]-4-yl)methoxy]-N,3-dihydroxy-2-methylpentanamide (pH not specified in the publication, 30°C) [Pseudomonas aeruginosa]; 0.000008 mM for 4'-ethyl-N-[(2S,3R)-3-hydroxy-1-(hydroxyamino)-1-oxobutan-2-yl][1,1'-biphenyl]-4-carboxamide (pH not specified in the publication, 30°C) [Pseudomonas aeruginosa]; 0.00000808 mM for (2R)-4-[4-(2,3-difluorophenyl)-1H-1,2,3-triazol-1-yl]-N-hydroxy-2-(methanesulfonyl)-2-methylbutanamide (pH not specified in the publication, 30°C) [Pseudomonas aeruginosa]; 0.00000831 mM for (2R)-4-[5-(2-fluorophenyl)-1,2-oxazol-3-yl]-N-hydroxy-2-(methanesulfonyl)-2-methylbutanamide (pH not specified in the publication, 30°C) [Pseudomonas aeruginosa]; 0.0000085 mM for (2R)-N-hydroxy-2-(methanesulfonyl)-2-methyl-4-(6-oxo-4-phenylpyrimidin-1(6H)-yl)butanamide (pH not specified in the publication, 30°C) [Pseudomonas aeruginosa]; 0.0000086 mM for N-hydroxy-4-methoxy-1-[[4-([4-[(morpholin-4-yl)methyl]phenyl]ethynyl)phenoxy]methyl]cyclohexane-1-carboxamide (pH not specified in the publication, 30°C) [Pseudomonas aeruginosa]; 0.0000087 mM for 4-[[([1,1'-biphenyl]-4-yl)oxy]methyl]-N-hydroxyoxane-4-carboxamide (pH not specified in the publication, 30°C) [Pseudomonas aeruginosa]; 0.00000904 mM for 3-[([1,1'-biphenyl]-4-yl)sulfanyl]-N-hydroxy-2-(methanesulfonyl)-2-methylpropanamide (pH not specified in the publication, 30°C) [Pseudomonas aeruginosa]
IC50: 0.00000949 mM for (2R)-4-[4'-(3-carbamimidamidopropoxy)[1,1'-biphenyl]-4-yl]-N-hydroxy-2-(methanesulfonyl)-2-methylbutanamide (pH not specified in the publication, 30°C) [Pseudomonas aeruginosa]; 0.0000098 mM for N-[(2R)-1-(hydroxyamino)-3-(methylsulfanyl)-1-oxopropan-2-yl]-4-(phenylethynyl)benzamide (pH not specified in the publication, 30°C) [Pseudomonas aeruginosa]; 0.00001 mM for N-hydroxy-4-[(4-[[4-([[(4-methoxyphenyl)methyl]amino]methyl)phenyl]ethynyl]phenoxy)methyl]oxane-4-carboxamide (pH not specified in the publication, 30°C) [Pseudomonas aeruginosa]; 0.00001 mM for N-[(2S,3R)-3-hydroxy-1-(hydroxyamino)-1-oxobutan-2-yl]-4-[4-[(pyridin-2-yl)ethynyl]phenyl]piperazine-1-carboxamide (pH not specified in the publication, 30°C) [Escherichia coli]; 0.0000101 mM for (2R)-4-[4-(cyclopentyloxy)phenyl]-N-hydroxy-2-(methanesulfonyl)-2-methylbutanamide (pH not specified in the publication, 30°C) [Pseudomonas aeruginosa]; 0.0000104 mM for N-[(2S,3R)-3-hydroxy-1-(hydroxyamino)-1-oxobutan-2-yl]-4-(4-[[4-(trifluoromethyl)phenyl]ethynyl]phenyl)piperazine-1-carboxamide (pH not specified in the publication, 30°C) [Escherichia coli]; 0.000011 mM for (2R)-4-(4-cyclohexyl-2-oxopyridin-1(2H)-yl)-N-hydroxy-2-(methanesulfonyl)-2-methylbutanamide (pH not specified in the publication, 30°C) [Pseudomonas aeruginosa]; 0.000011 mM for 4-(4-[[4-(cyanomethyl)phenyl]ethynyl]phenyl)-N-[(2S,3R)-3-hydroxy-1-(hydroxyamino)-1-oxobutan-2-yl]piperazine-1-carboxamide (pH not specified in the publication, 30°C) [Escherichia coli]; 0.0000119 mM for 3-([1,1'-biphenyl]-4-sulfonyl)-N-hydroxy-2-(methanesulfonyl)-2-methylpropanamide (pH not specified in the publication, 30°C) [Pseudomonas aeruginosa]; 0.000012 mM for (2R)-N-hydroxy-2-(methanesulfonyl)-4-[4-(2-methoxyphenyl)-2-oxopyridin-1(2H)-yl]-2-methylbutanamide (pH not specified in the publication, 30°C) [Pseudomonas aeruginosa]; 0.000012 mM for N-[(2S,3R)-3-hydroxy-1-(hydroxyamino)-1-oxobutan-2-yl]-4-(4-[[4-(hydroxymethyl)phenyl]ethynyl]phenyl)piperazine-1-carboxamide (pH not specified in the publication, 30°C) [Escherichia coli]; 0.000012 mM for N-[(2S,3R)-3-hydroxy-1-(hydroxyamino)-1-oxobutan-2-yl]-4-[4-(1,3-thiazol-5-yl)phenyl]piperazine-1-carboxamide (pH not specified in the publication, 30°C) [Escherichia coli]; 0.0000127 mM for (2R)-4-[4'-(3-aminopropoxy)[1,1'-biphenyl]-4-yl]-N-hydroxy-2-(methanesulfonyl)-2-methylbutanamide (pH not specified in the publication, 30°C) [Pseudomonas aeruginosa]; 0.0000129 mM for (2R)-4-[4'-(aminomethyl)[1,1'-biphenyl]-4-yl]-N-hydroxy-2-(methanesulfonyl)-2-methylbutanamide (pH not specified in the publication, 30°C) [Pseudomonas aeruginosa]; 0.000013 mM for (2R)-N-hydroxy-2-(methanesulfonyl)-2-methyl-4-(5-phenylpyridin-2-yl)butanamide (pH not specified in the publication, 30°C) [Pseudomonas aeruginosa]; 0.000013 mM for (2S,3R)-2-[5-[([1,1'-biphenyl]-4-yl)ethynyl]-1-oxo-1,3-dihydro-2H-isoindol-2-yl]-N,3-dihydroxybutanamide (pH not specified in the publication, 30°C) [Escherichia coli]; 0.0000135 mM for (2R)-N-hydroxy-2-(methanesulfonyl)-2-methyl-4-(1-phenyl-1H-pyrazol-4-yl)butanamide (pH not specified in the publication, 30°C) [Pseudomonas aeruginosa]; 0.0000138 mM for 4-([1,1'-biphenyl]-4-yl)-N-hydroxy-2-(methanesulfonyl)butanamide (pH not specified in the publication, 30°C) [Pseudomonas aeruginosa]; 0.0000138 mM for 4-([1,1'-biphenyl]-4-yl)-N-[(2S,3R)-3-hydroxy-1-(hydroxyamino)-1-oxobutan-2-yl]piperidine-1-carboxamide (pH not specified in the publication, 30°C) [Escherichia coli]; 0.000014 mM for 4-[[4-(benzyloxy)phenoxy]methyl]-N-hydroxyoxane-4-carboxamide (pH not specified in the publication, 30°C) [Pseudomonas aeruginosa]; 0.000014 mM for N-[(2S,3R)-3-hydroxy-1-(hydroxyamino)-1-oxobutan-2-yl]-4-[4-([4-[(morpholin-4-yl)methyl]phenyl]ethynyl)phenyl]piperazine-1-carboxamide (pH not specified in the publication, 30°C) [Escherichia coli]; 0.000014 mM for N1-hydroxy-N2-[4-(phenylethynyl)benzoyl]-N4-prop-2-yn-1-yl-L-aspartamide (pH not specified in the publication, 30°C) [Pseudomonas aeruginosa]
IC50: 0.000015 mM for (2S,3S)-2-[([1,1'-biphenyl]-4-yl)methoxy]-N,3-dihydroxy-2-methyl-3-(pyridin-2-yl)propanamide (pH not specified in the publication, 30°C) [Pseudomonas aeruginosa]; 0.0000163 mM for N-[(2S,3R)-3-hydroxy-1-(hydroxyamino)-1-oxobutan-2-yl]-4-[4'-(morpholin-4-yl)[1,1'-biphenyl]-4-yl]piperazine-1-carboxamide (pH not specified in the publication, 30°C) [Escherichia coli]; 0.000018 mM for (2S,3S)-2-[([1,1'-biphenyl]-4-yl)methoxy]-N,3-dihydroxy-2-methyl-3-(pyridin-3-yl)propanamide (pH not specified in the publication, 30°C) [Pseudomonas aeruginosa]; 0.000021 mM for N-[(2S,3R)-3-hydroxy-1-(hydroxyamino)-1-oxobutan-2-yl]-4-[4-[(thiophen-2-yl)ethynyl]phenyl]piperazine-1-carboxamide (pH not specified in the publication, 30°C) [Escherichia coli]; 0.0000212 mM for 4-([4'-[(3R)-4-(hydroxyamino)-3-(methanesulfonyl)-3-methyl-4-oxobutyl][1,1'-biphenyl]-4-yl]oxy)butanoic acid (pH not specified in the publication, 30°C) [Pseudomonas aeruginosa]; 0.0000216 mM for (2R)-N-hydroxy-2-(methanesulfonyl)-2-methyl-4-[4-[(pyridin-4-yl)oxy]phenyl]butanamide (pH not specified in the publication, 30°C) [Pseudomonas aeruginosa]; 0.000022 mM for (2R)-N-hydroxy-2-(methanesulfonyl)-2-methyl-4-(6-methyl-2-oxo-4-phenylpyridin-1(2H)-yl)butanamide (pH not specified in the publication, 30°C) [Pseudomonas aeruginosa]; 0.000022 mM for 2-[([1,1'-biphenyl]-4-yl)methoxy]-N,3-dihydroxy-2-methylpropanamide (pH not specified in the publication, 30°C) [Pseudomonas aeruginosa]; 0.0000221 mM for (2R)-N-hydroxy-2-(methanesulfonyl)-2-methyl-4-[3'-(1H-pyrazol-1-yl)[1,1'-biphenyl]-4-yl]butanamide (pH not specified in the publication, 30°C) [Pseudomonas aeruginosa]; 0.0000233 mM for N-[(2S,3R)-3-hydroxy-1-(hydroxyamino)-1-oxobutan-2-yl]-4-(4-[[4-(piperazin-1-yl)phenyl]ethynyl]phenyl)piperazine-1-carboxamide (pH not specified in the publication, 30°C) [Escherichia coli]; 0.000025 mM for (2S,3S)-2-[([1,1'-biphenyl]-4-yl)methoxy]-N,3-dihydroxy-2-methyl-3-(1-methyl-1H-imidazol-2-yl)propanamide (pH not specified in the publication, 30°C) [Pseudomonas aeruginosa]; 0.000026 mM for (2S,3S)-2-[([1,1'-biphenyl]-4-yl)methoxy]-N,3-dihydroxy-2-methyl-3-(1-methyl-1H-1,2,3-triazol-5-yl)propanamide (pH not specified in the publication, 30°C) [Pseudomonas aeruginosa]; 0.000026 mM for 4-[4-[(4-aminophenyl)ethynyl]phenyl]-N-[(2S,3R)-3-hydroxy-1-(hydroxyamino)-1-oxobutan-2-yl]piperazine-1-carboxamide (pH not specified in the publication, 30°C) [Escherichia coli]; 0.000026 mM for N-hydroxy-1,1-dioxo-4-[4-(phenylethynyl)benzamido]-1lambda6-thiane-4-carboxamide (pH not specified in the publication, 30°C) [Pseudomonas aeruginosa]; 0.0000261 mM for (2R)-4-(2'-ethyl[1,1'-biphenyl]-4-yl)-N-hydroxy-2-(methanesulfonyl)-2-methylbutanamide (pH not specified in the publication, 30°C) [Pseudomonas aeruginosa]; 0.0000278 mM for 4'-[(3R)-4-(hydroxyamino)-3-(methanesulfonyl)-3-methyl-4-oxobutyl][1,1'-biphenyl]-3-carboxamide (pH not specified in the publication, 30°C) [Pseudomonas aeruginosa]; 0.000028 mM for (2S,3S)-2-[([1,1'-biphenyl]-4-yl)methoxy]-5-ethoxy-N,3-dihydroxy-2-methylpentanamide (pH not specified in the publication, 30°C) [Pseudomonas aeruginosa]; 0.000028 mM for N-[(2S)-3-amino-1-(hydroxyamino)-1-oxopropan-2-yl]-4-(phenylethynyl)benzamide (pH not specified in the publication, 30°C) [Pseudomonas aeruginosa]; 0.000029 mM for (2S,3R)-N,3-dihydroxy-2-[1-oxo-5-[4-(phenylethynyl)phenyl]-1,3-dihydro-2H-isoindol-2-yl]butanamide (pH not specified in the publication, 30°C) [Escherichia coli]; 0.0000297 mM for (2R)-N-hydroxy-2-(methanesulfonyl)-2-methyl-4-[4-(pyridin-3-yl)phenyl]butanamide (pH not specified in the publication, 30°C) [Pseudomonas aeruginosa]; 0.00003 mM for (2R)-N-hydroxy-2-(methanesulfonyl)-2-methyl-4-(5-methyl-2-oxo-4-phenylpyridin-1(2H)-yl)butanamide (pH not specified in the publication, 30°C) [Pseudomonas aeruginosa]; 0.0000304 mM for (2R)-N-hydroxy-2-(methanesulfonyl)-2-methyl-4-[4-(phenylsulfanyl)phenyl]butanamide (pH not specified in the publication, 30°C) [Pseudomonas aeruginosa]
IC50: 0.0000314 mM for 3-[([1,1'-biphenyl]-4-yl)oxy]-N-hydroxy-2-(methanesulfonyl)-2-methylpropanamide (pH not specified in the publication, 30°C) [Pseudomonas aeruginosa]; 0.000033 mM for N-hydroxy-4-[[4-(4-phenylbuta-1,3-diyn-1-yl)phenoxy]methyl]oxane-4-carboxamide (pH not specified in the publication, 30°C) [Pseudomonas aeruginosa]; 0.000033 mM for N1-hydroxy-N4-(2-methoxyethyl)-N2-[4-(phenylethynyl)benzoyl]-L-aspartamide (pH not specified in the publication, 30°C) [Pseudomonas aeruginosa]; 0.000035 mM for N-hydroxy-Nalpha-[4-(phenylethynyl)benzoyl]-L-histidinamide (pH not specified in the publication, 30°C) [Pseudomonas aeruginosa]; 0.000036 mM for N-[(2S,3R)-3-hydroxy-1-(hydroxyamino)-1-oxobutan-2-yl]-3-[4-(phenylethynyl)phenyl]pyrrolidine-1-carboxamide (pH not specified in the publication, 30°C) [Escherichia coli]; 0.000039 mM for (2R)-N-hydroxy-2-(methanesulfonyl)-2-methyl-4-(2-oxo[4,4'-bipyridin]-1(2H)-yl)butanamide (pH not specified in the publication, 30°C) [Pseudomonas aeruginosa]; 0.000049 mM for (2R)-N-hydroxy-2-(methanesulfonyl)-2-methyl-4-(6-phenylpyridin-3-yl)butanamide (pH not specified in the publication, 30°C) [Pseudomonas aeruginosa]; 0.00005 mM for (2S,3R)-2-[5-([1,1'-biphenyl]-4-yl)-1-oxo-1,3-dihydro-2H-isoindol-2-yl]-N,3-dihydroxybutanamide (pH not specified in the publication, 30°C) [Escherichia coli]; 0.000051 mM for (2S,3S)-2-[([1,1'-biphenyl]-4-yl)methoxy]-N,3-dihydroxy-2-methyl-3-phenylpropanamide (pH not specified in the publication, 30°C) [Pseudomonas aeruginosa]; 0.000053 mM for (2R)-N-hydroxy-4-(2-hydroxy-6-phenylpyridin-3-yl)-2-(methanesulfonyl)-2-methylbutanamide (pH not specified in the publication, 30°C) [Pseudomonas aeruginosa]; 0.000057 mM for (2R)-N-hydroxy-2-(methanesulfonyl)-2-methyl-4-(2-oxo-4-phenylpyrimidin-1(2H)-yl)butanamide (pH not specified in the publication, 30°C) [Pseudomonas aeruginosa]; 0.00006 mM for (2R)-N-hydroxy-2-(methanesulfonyl)-2-methyl-4-(2'-oxo[2,4'-bipyridin]-1'(2'H)-yl)butanamide (pH not specified in the publication, 30°C) [Pseudomonas aeruginosa]; 0.000063 mM for N-[(2S,3R)-3-hydroxy-1-(hydroxyamino)-1-oxobutan-2-yl]-4-[4-[(pyridin-3-yl)ethynyl]phenyl]piperazine-1-carboxamide (pH not specified in the publication, 30°C) [Escherichia coli]; 0.000069 mM for (2R)-4-(4-tert-butyl-2-oxopyridin-1(2H)-yl)-N-hydroxy-2-(methanesulfonyl)-2-methylbutanamide (pH not specified in the publication, 30°C) [Pseudomonas aeruginosa]; 0.000072 mM for (2S,3S)-2-[([1,1'-biphenyl]-4-yl)methoxy]-N,3-dihydroxy-2,4-dimethylpentanamide (pH not specified in the publication, 30°C) [Pseudomonas aeruginosa]; 0.0000736 mM for 4'-[(3R)-4-(hydroxyamino)-3-(methanesulfonyl)-3-methyl-4-oxobutyl][1,1'-biphenyl]-4-carboxylic acid (pH not specified in the publication, 30°C) [Pseudomonas aeruginosa]; 0.00008 mM for N-[(1R)-2-(hydroxyamino)-2-oxo-1-phenylethyl]-4-(phenylethynyl)benzamide (pH not specified in the publication, 30°C) [Pseudomonas aeruginosa]; 0.0000825 mM for N-hydroxy-4-[[4-([4-[(morpholin-4-yl)methyl]phenyl]ethynyl)benzene-1-sulfinyl]methyl]oxane-4-carboxamide (pH not specified in the publication, 30°C) [Pseudomonas aeruginosa]; 0.00009 mM for (2S,3S)-2-[([1,1'-biphenyl]-4-yl)methoxy]-N,3-dihydroxy-2-methylheptanamide (pH not specified in the publication, 30°C) [Pseudomonas aeruginosa]; 0.000092 mM for N-hydroxy-4-[(4-phenoxyphenoxy)methyl]oxane-4-carboxamide (pH not specified in the publication, 30°C) [Pseudomonas aeruginosa]; 0.0000927 mM for 1-hydroxy-4-[4-[(3R)-4-(hydroxyamino)-3-(methanesulfonyl)-3-methyl-4-oxobutyl]phenoxy]pyridin-1-ium (pH not specified in the publication, 30°C) [Pseudomonas aeruginosa]; 0.00012 mM for (4R)-N-hydroxy-2-[4-[(prop-2-en-1-yl)oxy]-3-(trifluoromethoxy)phenyl]-4,5-dihydro-1,3-oxazole-4-carboxamide (pH not specified in the publication, 30°C) [Pseudomonas aeruginosa]; 0.000128 mM for N-[1-(hydroxyamino)-1-oxopropan-2-yl]-4-(phenylethynyl)benzamide (pH not specified in the publication, 30°C) [Pseudomonas aeruginosa]; 0.00013 mM for (2S,3R)-N,3-dihydroxy-2-[1-oxo-5-(phenylethynyl)-1,3-dihydro-2H-isoindol-2-yl]butanamide (pH not specified in the publication, 30°C) [Escherichia coli]
IC50: 0.000136 mM for N-[(2S,3R)-3-hydroxy-1-(hydroxyamino)-1-oxobutan-2-yl]-4-[4-[(pyrazin-2-yl)ethynyl]phenyl]piperazine-1-carboxamide (pH not specified in the publication, 30°C) [Escherichia coli]; 0.000139 mM for N-hydroxy-4-[[4-(5-hydroxy-5-methylhexa-1,3-diyn-1-yl)phenoxy]methyl]oxane-4-carboxamide (pH not specified in the publication, 30°C) [Pseudomonas aeruginosa]; 0.0001464 mM for N-[(2S,3R)-3-hydroxy-1-(hydroxyamino)-1-oxobutan-2-yl]-3-[3-(phenylethynyl)phenyl]pyrrolidine-1-carboxamide (pH not specified in the publication, 30°C) [Escherichia coli]; 0.00016 mM for (2S,3S)-2-[([1,1'-biphenyl]-4-yl)methoxy]-N,3-dihydroxy-2-methylpentanamide (pH not specified in the publication, 30°C) [Pseudomonas aeruginosa]; 0.00016 mM for (4R)-N-hydroxy-2-[4-methoxy-3-(trifluoromethoxy)phenyl]-4,5-dihydro-1,3-oxazole-4-carboxamide (pH not specified in the publication, 30°C) [Pseudomonas aeruginosa]; 0.0001631 mM for N-[(2S)-3-amino-1-(hydroxyamino)-1-oxopropan-2-yl]-4-[4-(phenylethynyl)phenyl]piperidine-1-carboxamide (pH not specified in the publication, 30°C) [Escherichia coli]; 0.000187 mM for N-[(2R)-3-hydroxy-1-(hydroxyamino)-1-oxopropan-2-yl]-4-(phenylethynyl)benzamide (pH not specified in the publication, 30°C) [Pseudomonas aeruginosa]; 0.00019 mM for (4R)-N-hydroxy-2-[4-[(3-methylbut-2-en-1-yl)oxy]-3-(trifluoromethoxy)phenyl]-4,5-dihydro-1,3-oxazole-4-carboxamide (pH not specified in the publication, 30°C) [Pseudomonas aeruginosa]; 0.0002 mM for (2S,3R)-N,3-dihydroxy-2-[3-oxo-6-(phenylethynyl)-1,3-dihydro-2H-indazol-2-yl]butanamide (pH not specified in the publication, 30°C) [Escherichia coli]; 0.0002014 mM for N-hydroxy-N2-([[4-(phenylethynyl)phenyl]methyl]carbamoyl)-L-threoninamide (pH not specified in the publication, 30°C) [Escherichia coli]; 0.000207 mM for N-[(2S,3R)-3-hydroxy-1-(hydroxyamino)-1-oxobutan-2-yl]-4-(phenylethynyl)piperidine-1-carboxamide (pH not specified in the publication, 30°C) [Escherichia coli]; 0.000208 mM for 1-benzyl-N-hydroxy-4-[4-(phenylethynyl)benzamido]piperidine-4-carboxamide (pH not specified in the publication, 30°C) [Pseudomonas aeruginosa]; 0.00025 mM for (4R)-2-[4-[(3-fluorophenyl)methoxy]-3-(trifluoromethoxy)phenyl]-N-hydroxy-4,5-dihydro-1,3-oxazole-4-carboxamide (pH not specified in the publication, 30°C) [Pseudomonas aeruginosa]; 0.00028 mM for (4R)-N-hydroxy-2-(4'-propyl[1,1'-biphenyl]-4-yl)-4,5-dihydro-1,3-oxazole-4-carboxamide (pH not specified in the publication, 30°C) [Pseudomonas aeruginosa]; 0.000286 mM for N-[3-hydroxy-1-(hydroxyamino)-2-methyl-1-oxopropan-2-yl][1,1'-biphenyl]-4-carboxamide (pH not specified in the publication, 30°C) [Pseudomonas aeruginosa]; 0.000296 mM for N-hydroxy-4-[4-(phenylethynyl)benzamido]thiane-4-carboxamide (pH not specified in the publication, 30°C) [Pseudomonas aeruginosa]; 0.0003 mM for (4R)-2-(3-chloro-5-fluoro-1H-indol-2-yl)-N-hydroxy-4,5-dihydro-1,3-oxazole-4-carboxamide (pH not specified in the publication, 30°C) [Pseudomonas aeruginosa]; 0.000334 mM for N-hydroxy-4-[4-(phenylethynyl)benzamido]oxane-4-carboxamide (pH not specified in the publication, 30°C) [Pseudomonas aeruginosa]; 0.00035 mM for (4R)-2-[4-[(but-3-en-1-yl)oxy]-3-(trifluoromethoxy)phenyl]-N-hydroxy-4,5-dihydro-1,3-oxazole-4-carboxamide (pH not specified in the publication, 30°C) [Pseudomonas aeruginosa]; 0.0003867 mM for N-[(2S,3R)-3-hydroxy-1-(hydroxyamino)-1-oxobutan-2-yl]-3-[4-(phenylethynyl)phenyl]piperidine-1-carboxamide (pH not specified in the publication, 30°C) [Escherichia coli]; 0.00039 mM for 2-[[([1,1'-biphenyl]-4-yl)oxy]methyl]-N,3-dihydroxy-2-methylpropanamide (pH not specified in the publication, 30°C) [Pseudomonas aeruginosa]; 0.0005 mM for (4R)-N-hydroxy-2-[4-methoxy-3-propyl-5-(trifluoromethoxy)phenyl]-4,5-dihydro-1,3-oxazole-4-carboxamide (pH not specified in the publication, 30°C) [Pseudomonas aeruginosa]; 0.0005 mM for 5-methyl-5-(2-oxo-2-[4-[4-(phenylethynyl)phenyl]piperazin-1-yl]ethyl)imidazolidine-2,4-dione (pH not specified in the publication, 30°C) [Escherichia coli]
IC50: 0.000516 mM for N-[2-(hydroxyamino)-2-oxoethyl]-4-(phenylethynyl)benzamide (pH not specified in the publication, 30°C) [Pseudomonas aeruginosa]; 0.00056 mM for (4R)-N-hydroxy-2-[4-[(3-nitrophenoxy)methyl]phenyl]-4,5-dihydro-1,3-oxazole-4-carboxamide (pH not specified in the publication, 30°C) [Pseudomonas aeruginosa]; 0.0006 mM for 5-methyl-5-(2-oxo-2-[4-[4-(phenylethynyl)phenyl]piperidin-1-yl]ethyl)imidazolidine-2,4-dione (pH not specified in the publication, 30°C) [Escherichia coli]; 0.0007 mM for 5-ethyl-5-(2-oxo-2-[4-[4-(phenylethynyl)phenyl]piperidin-1-yl]ethyl)imidazolidine-2,4-dione (pH not specified in the publication, 30°C) [Escherichia coli]; 0.00084 mM for (4R)-2-(3-fluoro-4-[[3-(trifluoromethyl)phenyl]methoxy]phenyl)-N-hydroxy-4,5-dihydro-1,3-oxazole-4-carboxamide (pH not specified in the publication, 30°C) [Pseudomonas aeruginosa]; 0.00096 mM for (4R)-2-(4-fluoro-3-propylphenyl)-N-hydroxy-4,5-dihydro-1,3-oxazole-4-carboxamide (pH not specified in the publication, 30°C) [Pseudomonas aeruginosa]; 0.000971 mM for (2S,3R)-2-[5-[([1,1'-biphenyl]-3-yl)ethynyl]-1-oxo-1,3-dihydro-2H-isoindol-2-yl]-N,3-dihydroxybutanamide (pH not specified in the publication, 30°C) [Escherichia coli]; 0.0012 mM for (4R)-2-(3-ethoxy-4-fluorophenyl)-N-hydroxy-4,5-dihydro-1,3-oxazole-4-carboxamide (pH not specified in the publication, 30°C) [Pseudomonas aeruginosa]; 0.0012 mM for (4R)-2-(4-fluoro-3-methylphenyl)-N-hydroxy-4,5-dihydro-1,3-oxazole-4-carboxamide (pH not specified in the publication, 30°C) [Pseudomonas aeruginosa]; 0.0012689 mM for N-hydroxy-N2-([2-[4-(phenylethynyl)phenyl]ethyl]carbamoyl)-L-threoninamide (pH not specified in the publication, 30°C) [Escherichia coli]; 0.0013 mM for (4R)-N-hydroxy-2-[4-[(3-nitrophenyl)methoxy]phenyl]-4,5-dihydro-1,3-oxazole-4-carboxamide (pH not specified in the publication, 30°C) [Pseudomonas aeruginosa]; 0.0014 mM for (4R)-2-[3-fluoro-4-[(prop-2-en-1-yl)oxy]phenyl]-N-hydroxy-4,5-dihydro-1,3-oxazole-4-carboxamide (pH not specified in the publication, 30°C) [Pseudomonas aeruginosa]; 0.00154 mM for N-[(2R)-3-hydroxy-1-(hydroxyamino)-1-oxopropan-2-yl]-4-(trifluoromethoxy)benzamide (pH not specified in the publication, 30°C) [Pseudomonas aeruginosa]; 0.0016 mM for (4R)-2-(5-fluoro-1H-indol-2-yl)-N-hydroxy-4,5-dihydro-1,3-oxazole-4-carboxamide (pH not specified in the publication, 30°C) [Pseudomonas aeruginosa]; 0.002 mM for 1,5-anhydro-2-deoxy-2-[2-(hydroxyamino)-2-oxoethyl]-3-O-[(3S)-3-hydroxyhexadecanoyl]-D-glucitol (pH not specified in the publication, 30°C) [Escherichia coli]; 0.002067 mM for N-[1-(hydroxyamino)-2-methyl-1-oxopropan-2-yl]-4-(phenylethynyl)benzamide (pH not specified in the publication, 30°C) [Pseudomonas aeruginosa]; 0.0022 mM for (4R)-N-hydroxy-2-[4-[(prop-2-en-1-yl)oxy]-3-(trifluoromethyl)phenyl]-4,5-dihydro-1,3-oxazole-4-carboxamide (pH not specified in the publication, 30°C) [Pseudomonas aeruginosa]; 0.0027 mM for (4R)-2-(4-bromophenyl)-N-hydroxy-4,5-dihydro-1,3-oxazole-4-carboxamide (pH not specified in the publication, 30°C) [Pseudomonas aeruginosa]; 0.0033 mM for (4R)-2-[5-fluoro-4-methoxy-2-methyl-3-(prop-2-en-1-yl)phenyl]-N-hydroxy-4,5-dihydro-1,3-oxazole-4-carboxamide (pH not specified in the publication, 30°C) [Pseudomonas aeruginosa]; 0.0035 mM for N-[1-(hydroxycarbamoyl)cyclohexyl]-4-(phenylethynyl)benzamide (pH not specified in the publication, 30°C) [Pseudomonas aeruginosa]; 0.0039 mM for 4-[(but-3-en-1-yl)oxy]-N-[(2R)-3-hydroxy-1-(hydroxyamino)-1-oxopropan-2-yl]benzamide (pH not specified in the publication, 30°C) [Pseudomonas aeruginosa]; 0.0039445 mM for N-[(2S,3R)-3-hydroxy-1-(hydroxyamino)-1-oxobutan-2-yl]-4-phenylpiperidine-1-carboxamide (pH not specified in the publication, 30°C) [Escherichia coli]; 0.0049 mM for (4R)-2-(3-bromo-4-fluorophenyl)-N-hydroxy-4,5-dihydro-1,3-oxazole-4-carboxamide (pH not specified in the publication, 30°C) [Pseudomonas aeruginosa]; 0.0049 mM for (4R)-2-[4-(dimethylamino)phenyl]-N-hydroxy-4,5-dihydro-1,3-oxazole-4-carboxamide (pH not specified in the publication, 30°C) [Pseudomonas aeruginosa]
IC50: 0.0054 mM for (4R)-N-hydroxy-2-(4-nitrophenyl)-4,5-dihydro-1,3-oxazole-4-carboxamide (pH not specified in the publication, 30°C) [Pseudomonas aeruginosa]; 0.0055 mM for (4R)-N-hydroxy-2-(1H-indazol-3-yl)-4,5-dihydro-1,3-oxazole-4-carboxamide (pH not specified in the publication, 30°C) [Pseudomonas aeruginosa]; 0.0055 mM for (4R)-N-hydroxy-2-(4-iodophenyl)-4,5-dihydro-1,3-oxazole-4-carboxamide (pH not specified in the publication, 30°C) [Pseudomonas aeruginosa]; 0.0056 mM for (4R)-2-[4-[(but-3-en-1-yl)oxy]phenyl]-N-hydroxy-4,5-dihydro-1,3-oxazole-4-carboxamide (pH not specified in the publication, 30°C) [Pseudomonas aeruginosa]; 0.006 mM for (4R)-2-(4-fluorophenyl)-N-hydroxy-4,5-dihydro-1,3-oxazole-4-carboxamide (pH not specified in the publication, 30°C) [Pseudomonas aeruginosa]; 0.0072 mM for 1,5-anhydro-2-deoxy-2-[2-(hydroxyamino)-2-oxoethyl]-3-O-tetradecanoyl-D-glucitol (pH not specified in the publication, 30°C) [Escherichia coli]; 0.0073 mM for (4R)-2-(4-butylphenyl)-N-hydroxy-4,5-dihydro-1,3-oxazole-4-carboxamide (pH not specified in the publication, 30°C) [Pseudomonas aeruginosa]; 0.0075 mM for N-[(2R)-3-hydroxy-1-(hydroxyamino)-1-oxopropan-2-yl]-4-[(prop-2-en-1-yl)oxy]-3-(trifluoromethoxy)benzamide (pH not specified in the publication, 30°C) [Pseudomonas aeruginosa]; 0.0078 mM for (4R)-N-hydroxy-2-[4-(trifluoromethyl)phenyl]-4,5-dihydro-1,3-oxazole-4-carboxamide (pH not specified in the publication, 30°C) [Pseudomonas aeruginosa]; 0.0081 mM for N-[1-(hydroxycarbamoyl)cyclobutyl]-4-(phenylethynyl)benzamide (pH not specified in the publication, 30°C) [Pseudomonas aeruginosa]; 0.0096 mM for (4R)-2-(3-bromo-5-fluoro-4-methoxyphenyl)-N-hydroxy-4,5-dihydro-1,3-oxazole-4-carboxamide (pH not specified in the publication, 30°C) [Pseudomonas aeruginosa]; 0.0096 mM for (4R)-2-(3-fluoro-4-[[2-(trifluoromethyl)phenyl]methoxy]phenyl)-N-hydroxy-4,5-dihydro-1,3-oxazole-4-carboxamide (pH not specified in the publication, 30°C) [Pseudomonas aeruginosa]; 0.01 mM for (4R)-2-(1-butyl-1H-indazol-3-yl)-N-hydroxy-4,5-dihydro-1,3-oxazole-4-carboxamide (pH not specified in the publication, 30°C) [Pseudomonas aeruginosa]; 0.01 mM for (4R)-N-hydroxy-2-[6-(trifluoromethyl)pyridin-3-yl]-4,5-dihydro-1,3-oxazole-4-carboxamide (pH not specified in the publication, 30°C) [Pseudomonas aeruginosa]; 0.011 mM for N-hydroxy-4-[4-(phenylethynyl)benzamido]piperidine-4-carboxamide (pH not specified in the publication, 30°C) [Pseudomonas aeruginosa]; 0.012 mM for (4R)-2-(2-butyl-2H-indazol-3-yl)-N-hydroxy-4,5-dihydro-1,3-oxazole-4-carboxamide (pH not specified in the publication, 30°C) [Pseudomonas aeruginosa]; 0.013 mM for N-[(2R)-3-hydroxy-1-(hydroxyamino)-1-oxopropan-2-yl]-1H-indazole-3-carboxamide (pH not specified in the publication, 30°C) [Pseudomonas aeruginosa]; 0.0178 mM for (4R)-N-hydroxy-2-[4-methoxy-3,5-bis(trifluoromethoxy)phenyl]-4,5-dihydro-1,3-thiazole-4-carboxamide (pH not specified in the publication, 30°C) [Pseudomonas aeruginosa]; 0.018 mM for (4R)-2-(4-acetylphenyl)-N-hydroxy-4,5-dihydro-1,3-oxazole-4-carboxamide (pH not specified in the publication, 30°C) [Pseudomonas aeruginosa]; 0.0181 mM for 1,5-anhydro-2-deoxy-2-[2-(hydroxyamino)-2-oxoethyl]-3-O-[(3S)-3-hydroxyhexadecanoyl]-D-glucitol (pH not specified in the publication, 30°C) [Pseudomonas aeruginosa]; 0.02 mM for (4R)-N-hydroxy-2-(4-methylphenyl)-4,5-dihydro-1,3-oxazole-4-carboxamide (pH not specified in the publication, 30°C) [Pseudomonas aeruginosa]; 0.0211 mM for 2-[4-fluoro-3-(trifluoromethyl)phenyl]-N-hydroxy-5,6-dihydro-4H-1,3-oxazine-4-carboxamide (pH not specified in the publication, 30°C) [Pseudomonas aeruginosa]; 0.0217 mM for N-hydroxy-2-[4-(trifluoromethoxy)phenyl]-4,5-dihydro-1,3-thiazole-4-carboxamide (pH not specified in the publication, 30°C) [Pseudomonas aeruginosa]; 0.027 mM for 5'-O-[(E)-[(2,3,4-trihydroxyphenyl)methylidene]amino]uridine (pH not specified in the publication, 30°C) [Escherichia coli]; 0.03 mM for 5'-O-[(E)-[(3,4-dihydroxyphenyl)methylidene]amino]uridine (pH not specified in the publication, 30°C) [Escherichia coli]
IC50: 0.0312 mM for 2-(5-fluoro-1H-indol-2-yl)-N-hydroxy-5,6-dihydro-4H-1,3-oxazine-4-carboxamide (pH not specified in the publication, 30°C) [Pseudomonas aeruginosa]; 0.0328 mM for (4R)-2-[3-chloro-4-(trifluoromethoxy)phenyl]-N-hydroxy-4,5-dihydro-1,3-oxazole-4-carboxamide (pH not specified in the publication, 30°C) [Pseudomonas aeruginosa]; 0.034 mM for (2S,3R)-N,3-dihydroxy-2-[1-oxo-6-(phenylethynyl)-1,3-dihydro-2H-isoindol-2-yl]butanamide (pH not specified in the publication, 30°C) [Escherichia coli]; 0.0385 mM for (4R)-N-hydroxy-2-(4-methylphenyl)-4,5-dihydro-1,3-thiazole-4-carboxamide (pH not specified in the publication, 30°C) [Pseudomonas aeruginosa]; 0.041 mM for (2S,3R)-N,3-dihydroxy-2-(1-oxo-5-phenyl-1,3-dihydro-2H-isoindol-2-yl)butanamide (pH not specified in the publication, 30°C) [Escherichia coli]; 0.0476 mM for 3-ethoxy-4-fluoro-N-[(2R)-3-hydroxy-1-(hydroxyamino)-1-oxopropan-2-yl]benzamide (pH not specified in the publication, 30°C) [Pseudomonas aeruginosa]; 0.0587 mM for (4R)-2-[4-[(but-3-en-1-yl)oxy]phenyl]-N-hydroxy-4,5-dihydro-1,3-thiazole-4-carboxamide (pH not specified in the publication, 30°C) [Pseudomonas aeruginosa]; 0.06 mM for N-[(2S,3R)-3-hydroxy-1-(hydroxyamino)-1-oxobutan-2-yl]-4-([4-[(morpholin-4-yl)methyl]phenyl]ethynyl)benzamide (pH not specified in the publication, 30°C) [Escherichia coli]; 0.0625 mM for 2-(4-fluorophenyl)-N-hydroxy-4,5-dihydro-1,3-thiazole-4-carboxamide (pH not specified in the publication, 30°C) [Pseudomonas aeruginosa]; 0.115 mM for 1,5-anhydro-2-deoxy-3-O-hexanoyl-2-[[hydroxy(methyl)phosphoryl]methyl]-D-glucitol (pH not specified in the publication, 30°C) [Escherichia coli]; 0.12 mM for 5'-deoxy-5'-[2-([(E)-[(2,3,4-trihydroxyphenyl)methylidene]amino]oxy)acetamido]uridine (pH not specified in the publication, 30°C) [Escherichia coli]; 0.192 mM for 1,5-anhydro-2-deoxy-3-O-hexanoyl-2-[[hydroxy(methyl)phosphoryl]methyl]-D-glucitol (pH not specified in the publication, 30°C) [Pseudomonas aeruginosa]; 0.48 mM for N-hydroxy-2-[(1S)-2-hydroxy-1-[4-(phenylethynyl)phenyl]ethoxy]acetamide (pH not specified in the publication, 30°C) [Escherichia coli]; 0.69 mM for N-hydroxy-2-[(1S)-2-hydroxy-1-[4-([4-[(morpholin-4-yl)methyl]phenyl]ethynyl)phenyl]ethoxy]acetamide (pH not specified in the publication, 30°C) [Escherichia coli]; 2.6 mM for (2S)-N,3-dihydroxy-2-[(1S)-2-hydroxy-1-[4-([4-[(morpholin-4-yl)methyl]phenyl]ethynyl)phenyl]ethoxy]propanamide (pH not specified in the publication, 30°C) [Escherichia coli]; 10.5 mM for N-hydroxy-2-[[4-([4-[(morpholin-4-yl)methyl]phenyl]ethynyl)phenyl]methoxy]acetamide (pH not specified in the publication, 30°C) [Escherichia coli]; 31.6 mM for N-hydroxy-2-[(1R)-2-hydroxy-1-[4-(phenylethynyl)phenyl]ethoxy]acetamide (pH not specified in the publication, 30°C) [Escherichia coli]; 198 mM for N-hydroxy-2-[(1R)-2-hydroxy-1-[4-([4-[(morpholin-4-yl)methyl]phenyl]ethynyl)phenyl]ethoxy]acetamide (pH not specified in the publication, 30°C) [Escherichia coli]; 200 mM for (2S)-N,3-dihydroxy-2-[(1S)-2-hydroxy-1-[4-(phenylethynyl)phenyl]ethoxy]propanamide (pH not specified in the publication, 30°C) [Escherichia coli]
Function: metabolism (the enzyme catalyzes the first committed step of lipid A biosynthesis) [Aquifex aeolicus, Pseudomonas aeruginosa, Escherichia coli]
Application: medicine (promising target in the development of novel antibiotics against Gram-negative bacteria) [Aquifex aeolicus, Pseudomonas aeruginosa, Escherichia coli]
Names used: LpxC [Aquifex aeolicus, Pseudomonas aeruginosa, Escherichia coli]; UDP-3-O-[(R)-3-hydroxymyristoyl]-N-acetylglucosamine deacetylase [Aquifex aeolicus, Pseudomonas aeruginosa, Escherichia coli]